# dimethylamine monooxygenase
EC 1.14.13.238
Class: Oxidoreductases > Acting on paired donors, with incorporation or reduction of molecular oxygen > With NADH or NADPH as one donor, and incorporation of one atom of oxygen into the other donor
Systematic name: dimethylamine,NADPH:oxygen oxidoreductase (formaldehyde-forming)
Also called: dmmABC (gene names)

Reaction:
- dimethylamine + NADPH + H+ + O2 = methylamine + formaldehyde + NADP+ + H2O

Reactions in KEGG:
- Dimethylamine + NADPH + H+ + Oxygen <=> Methylamine + Formaldehyde + NADP+ + H2O (R11805)

Substrates:
- dimethylamine; NADPH; H+; O2

Products:
- methylamine; formaldehyde; NADP+; H2O

Comment:
- The enzyme, characterized from several bacterial species, is involved in a pathway for the degradation of methylated amines. It is composed of three subunits, one of which is a ferredoxin, and contains heme iron and an FMN cofactor.

Orthologs:
- dimethylamine monooxygenase subunit A (dmmA, K22342)
- dimethylamine monooxygenase subunit B (dmmB, K22343)
- dimethylamine monooxygenase subunit C (dmmC, K22344)

History:
- EC 1.14.13.238 created 2017

References:
- Eady RR and Large PJ. Bacterial oxidation of dimethylamine, a new mono-oxygenase reaction. Biochem J 111:37P-38P (1969) PMID:4389011
- Eady RR et al. Microbial oxidation of amines. Partial purification of a mixed-function secondary-amine oxidase system from Pseudomonas aminovorans that contains an enzymically active cytochrome-P-420-type haemoprotein. Biochem J 125:449-59 (1971) PMID:4401380
- Alberta JA and Dawson JH. Purification to homogeneity and initial physical characterization of secondary amine monooxygenase. J Biol Chem 262:11857-63 (1987) PMID:3624236
- Lidbury I et al. Identification of dimethylamine monooxygenase in marine bacteria reveals a metabolic bottleneck in the methylated amine degradation pathway. ISME J 11:1592-1601 (2017) PMID:28304370
